A compound

Properties:
* Formula: C5H11O7P(C5H8O5PR)n(C5H8O5PR)n

Reactions:
* dATP + this compound <=> Deoxyribose triphosphate + DNA adenine (R03904, EC 2.6.99.1)
* dGTP + this compound <=> Deoxyribose triphosphate + DNA containing guanine (R07278, EC 2.6.99.1)

This compound is Depurinated DNA.
KEGG compound C02270
Also called: Apurinic site in DNA

Cross-references:
* PubChem: 5330
* ChEBI: 16539
